SynGO synapse annotation of Ncam2
Organism: Mus musculus
Type: Gene Ontology causal activity model
Rationale: NCAM2 is a membrane protein (Figure 2a) that was shown to co-localize with SYP and DLG4 by immunofluorescence confocal microscopy in cultured mouse hippocampal neurons (Figure 4). note; data resolution is not sufficient to pinpoint the subcellular localization to within pre/post-synapse (or both), hence the annotation against more general "synapse" term. "To analyse whether NCAM2 can also associate with Aβ1-42 oligomers at the cell surface of neurons, we used cultured mouse hippocampal neurons. First, we confirmed synaptic localization of NCAM2 in these neurons by using immunofluorescence labelling. Labelling with antibodies against NCAM2 showed that it was distributed along dendrites that stained for the dendritic marker-protein MAP2 (Fig. 4a). Higher magnification visualized clusters of NCAM2 co-localizing with the presynaptic marker synaptophysin (Fig. 4b). Interestingly, NCAM2 was enriched in a subset of synapses (Fig. 4b). Co-labelling with antibodies against the postsynaptic marker of excitatory synapses, PSD95, showed that NCAM2 co-localized with PSD95-positive synapses (Fig. 4c, Pearson's correlation coefficient for NCAM2 and PSD95 labelling was 0.752±0.008, n=23 neurons analysed). These observations indicate that similarly to its distribution in human brain, NCAM2 is enriched in synapses of mouse hippocampal neurons." "Western blot analysis of synaptosomes showed that NCAM2 was highly enriched in synaptosomes isolated from control neurons (Fig. 6a), in agreement with immunocytochemical analysis (Fig. 4) and observations with human brain tissue (Fig. 1a). The synaptic enrichment of NCAM2 was significantly reduced in synaptosomes from neurons treated with Aβ1-42 oligomers (Fig. 6a). Levels of synaptophysin were similar in synaptosomes isolated from Aβ1-42- and mock-treated neurons, indicating similar isolation efficiency (Fig. 6a).". Experimental description: "To analyse whether NCAM2 can also associate with Aβ1-42 oligomers at the cell surface of neurons, we used cultured mouse hippocampal neurons. First, we confirmed synaptic localization of NCAM2 in these neurons by using immunofluorescence labelling." "Antibodies Rat monoclonal antibodies against the extracellular domain of NCAM2 (MAB778; R&D Systems) were used at 2.5 μg ml-1 for immunocytochemistry (IC) and in experiments aimed to disrupt NCAM2 functions in live cultured hippocampal neurons. Goat polyclonal antibodies against the extracellular domain of NCAM2 (sc-51336; Santa Cruz Biotechnology) were used at 4 μg ml-1 for IC, immunohistochemistry (IH) and in the PL assay. Mouse monoclonal antibodies against the extracellular domain of NCAM2 (sc-136328; Santa Cruz Biotechnology) were used for IC (2 μg ml-1), Western blot (WB, 1 μg ml-1), immunoprecipitation (IP, 7 μg per 1 mg of total protein) and to immobilize NCAM2 for ELISA (10 μg ml-1)."

Annotated activities:
1. activity of Ncam2 [cell-based assay, confocal microscopy, immunodetection assay: PMID 26611261]
   occurs in: synaptic membrane [PMID 26611261]

Gene products: Ncam2